Gpr174 (MGI:MGI:2685222)
Organism: Mus musculus
Type: Gene Ontology causal activity model

Annotated activities:
- Gpr174 has bioactive lipid receptor activity; input lysophosphatidylserine(1-); occurs in regulatory T cell [mutant phenotype: PMID 26077720]
- Gpr174 acts causally upstream of or within T cell homeostasis (acts on population of regulatory T cell) [mutant phenotype: PMID 26077720]
Other statements:
- Gpr174 (located in plasma membrane (part of regulatory T cell)) [curator inference: PMID 26077720]